Relations of Homo sapiens SNORA11C in Comparative Toxicogenomics Database, through Pathway Commons

SNORA11C is affected by rigosertib [PMID 25580850].